MNXR144790: conversion to "mass" metabolite of wax

Reaction: 1000 generic wax esters = 501.3 generic wax esters (mass)
Not balanced or not checked.

The same reaction in each source database:
- ModelSEED rxn12358 (conversion to "mass" metabolite of wax; WAX-ESTERS_W-RXN): generic wax esters = 0.5013 generic wax esters (mass)
